Transcription factor: EIF2S1 (eukaryotic translation initiation factor 2 subunit alpha)
Species: Homo sapiens
Database: OmniPath curated transcription factor targets

Targets, with the resources that list them (1):
- ATF4 (activating transcription factor 4): SIGNOR; PMID 27629041
